Reaction: H2O + trans-3-Bromoacrylic acid <-> 3-Oxopropanoate + Hydrobromic acid (SABIO-RK)

Pseudomonas pavonaceae: In C-halide compounds (EC 3.8.1), caaD2 (Q9EV84), caaD1 (Q9EV85), caaD1 (Q9EV85). Source: Reactions of trans-3-chloroacrylic acid dehalogenase with acetylene substrates: consequences of and evidence for a hydration reaction (PMID 12873137).
  trans-3-Bromoacrylic acid + H2O => Hydrobromic acid + 3-Oxopropanoate; recombinant; pH 9, 23 °C; concentration(unknown compound) 0.033 mg/ml, kcat/Km(trans-3-Bromoacrylic acid) 1.4e+05 M^-1 s^-1, Km(trans-3-Bromoacrylic acid) 3.7e-05 ± 2e-06 M, kcat 5.1 ± 0.1 s^-1, concentration(trans-3-Bromoacrylic acid) 1e-05 to 0.00015 M